Arsenic
Eisenia fetida, Comparative Toxicogenomics Database, MeSH D001151

Interactions in context:
- [Soil Pollutants results in increased abundance of Arsenic] which results in increased expression of HELRODRAFT_184858 protein (PMID 32768809)
- [Soil Pollutants results in increased abundance of Arsenic] which results in decreased expression of HELRODRAFT_66664 protein (PMID 32768809)
- [Soil Pollutants results in increased abundance of Arsenic] which results in increased expression of LOTGIDRAFT_115074 protein (PMID 32768809)
